Hdac7 (MGI:MGI:1891835)
Organism: Mus musculus
Type: Gene Ontology causal activity model

Annotated activities:
- Hdac7 has chromatin binding; input Mc2r [PMID 16109736]
- Hdac7 acts causally upstream of or within negative regulation of DNA-templated transcription [PMID 16260608]
- Hdac7 acts causally upstream of or within negative regulation of transcription by RNA polymerase II [PMID 10640276]
- Hdac7 acts causally upstream of or within vasculogenesis (occurs in cardiovascular system) [PMID 16873063]
- Hdac7 acts causally upstream of or within cell-cell junction assembly [PMID 16873063]
- Hdac7 has protein binding; input Ncor2 [PMID 10640276]
- Hdac7 has protein binding; input Dnajb6 [PMID 16260608]
- Hdac7 has protein binding; input Sin3a [PMID 10640276]
- Hdac7 has transcription corepressor activity [PMID 10640276]